Glycine, serine and threonine metabolism in an organism that the file does not name
Subsystem of Published model mus_musculus, a genome-scale metabolic model of an organism that the file does not name. It holds 33 reactions.
The model file names no subsystems; reactions are grouped by the subsystem or pathway that their identifiers have in BiGG, VMH, KEGG or MetaCyc, so a group may be only a fragment of its pathway.

1. Succinyl-CoA:glycine C-succinyl-transferase(decarboxylating)
   L-2-Amino-3-oxobutanoic acid → Acetyl-CoA + Glycine  (cytosol)

2. Aminoacetic acid:oxygen oxidoreductase (deaminating)
   H2O + Oxygen + Glycine → NH3 + H2O2 + Glyoxylate  (cytosol)

3. S-Adenosyl-L-methionine:glycine methyltransferase
   S-Adenosyl-L-methionine + Glycine → S-Adenosyl-L-homocysteine + Sarcosine  (cytosol)

4. S-Adenosyl-L-methionine:guanidinoacetate N-methyltransferase
   S-Adenosyl-L-methionine + Guanidinoacetate ⇌ S-Adenosyl-L-homocysteine + Creatine  (cytosol)

5. Sarcosine:oxygen oxidoreductase (demethylating)
   H2O + Oxygen + Sarcosine → H2O2 + Glycine + Formaldehyde  (cytosol)

6. L-Arginine:glycine amidinotransferase
   Glycine + L-Arginine ⇌ L-Ornithine + Guanidinoacetate  (cytosol)

7. 5,1NA-Methylenetetrahydrofolate:glycine hydroxymethyltransferase
   H2O + Glycine + 5,10-Methylenetetrahydrofolate ⇌ L-Serine + Tetrahydrofolate  (cytosol)

8. L-serine ammonia-lyase
   L-Serine → NH3 + Pyruvate  (cytosol)

9. L-Serine:pyruvate aminotransferase
   Pyruvate + L-Serine ⇌ L-Alanine + Hydroxypyruvate  (cytosol)

10. D-Glycerate:NADP+ 2-oxidoreductase
   D-Glycerate ⇌ NADPH + H+ + Hydroxypyruvate  (cytosol)

11. L-Serine hydro-lyase (adding homocysteine)
   L-Serine + Sulfide → H2O + L-Cysteine  (cytosol)

12. L-Cystathionine Lysteine-lyase (deaminating)
   H2O + L-Cystathionine ⇌ NH3 + L-Cysteine + 2-Oxobutanoate  (cytosol)

13. L-Serine hydro-lyase (adding homocysteine)
   L-Serine + L-Homocysteine → H2O + L-Cystathionine  (cytosol)

14. S-aminomethyldihydrolipoylprotein:(6S)-tetrahydrofolate
   Tetrahydrofolate + S-Aminomethyldihydrolipoylprotein ⇌ NH3 + 5,10-Methylenetetrahydrofolate + Dihydrolipoylprotein  (cytosol)

15. glycine:lipoylprotein oxidoreductase (decarboxylating and
   Glycine + Lipoylprotein → CO2 + S-Aminomethyldihydrolipoylprotein  (cytosol)

16. L-O-Phosphoserine phosphohydrolase
   H2O + O-Phospho-L-serine → L-Serine  (cytosol)

17. L-threonine ammonia-lyase
   L-Threonine_mt → NH3_mt + 2-Oxobutanoate_mt  (cytosol)

18. S-aminomethyldihydrolipoylprotein:(6S)-tetrahydrofolate
   Tetrahydrofolate_mt [mitochondria] + S-Aminomethyldihydrolipoylprotein_mt [mitochondria] ⇌ NH3_mt [cytosol] + 5,10-Methylenetetrahydrofolate_mt [mitochondria] + Dihydrolipoylprotein_mt [mitochondria]

19. dihydrolipoylprotein:NAD+ oxidoreductase
   NAD+_mt [mitochondria] + Dihydrolipoylprotein_mt [mitochondria] → NADH_mt [cytosol] + H+_mt [cytosol] + Lipoylprotein_mt [mitochondria]

20. glycine:lipoylprotein oxidoreductase (decarboxylating and
   Glycine_mt [cytosol] + Lipoylprotein_mt [mitochondria] → CO2_mt [cytosol] + S-Aminomethyldihydrolipoylprotein_mt [mitochondria]

21. Choline:(acceptor) 1-oxidoreductase
   Acceptor_mt + Choline_mt → Reduced acceptor_mt + Betaine aldehyde_mt  (mitochondria)

22. L-Threonine:NAD+ oxidoreductase
   NAD+_mt [mitochondria] + L-Threonine_mt [cytosol] → NADH_mt [cytosol] + H+_mt [cytosol] + L-2-Amino-3-oxobutanoic acid_mt [mitochondria]

23. Succinyl-CoA:glycine C-succinyl-transferase(decarboxylating)
   CoA_mt [mitochondria] + L-2-Amino-3-oxobutanoic acid_mt [mitochondria] → Acetyl-CoA_mt [mitochondria] + Glycine_mt [cytosol]

24. L-Arginine:glycine amidinotransferase
   Glycine_mt [cytosol] + L-Arginine_mt [mitochondria] ⇌ L-Ornithine_mt [cytosol] + Guanidinoacetate_mt [mitochondria]

25. Succinyl-CoA:glycine C-succinyl-transferase(decarboxylating)
   Glycine_mt [cytosol] + Succinyl-CoA_mt [mitochondria] → CoA_mt [mitochondria] + CO2_mt [cytosol] + 5-Aminolevulinate_mt [mitochondria]

26. ATP:(R)-glycerate 3-phosphotransferase
   ATP + D-Glycerate → ADP + 3-Phospho-D-glycerate  (cytosol)

27. 3-Phospho-D-glycerate:NAD+ 2-oxidoreductase
   3-Phospho-D-glycerate ⇌ NADH + H+ + 3-Phosphonooxypyruvate  (cytosol)

28. 3-Phosphoserine:2-oxoglutarate aminotransferase
   2-Oxoglutarate + O-Phospho-L-serine ⇌ L-Glutamate + 3-Phosphonooxypyruvate  (cytosol)

29. N,N-Dimethylglycine:(acceptor) oxidoreductase (demethylating)
   H2O_mt [cytosol] + Acceptor_mt [mitochondria] + N,N-Dimethylglycine_mt [mitochondria] → Reduced acceptor_mt [mitochondria] + Formaldehyde_mt [mitochondria] + Sarcosine_mt [mitochondria]

30. Sarcosine:(acceptor) oxidoreductase (demethylating)
   H2O_mt [cytosol] + Acceptor_mt [mitochondria] + Sarcosine_mt [mitochondria] → Reduced acceptor_mt [mitochondria] + Glycine_mt [cytosol] + Formaldehyde_mt [mitochondria]

31. Aminoacetone:oxygen oxidoreductase(deaminating)(flavin-containing)
   H2O + Oxygen + Aminoacetone → NH3 + H2O2 + Methylglyoxal  (cytosol)

32. Aminoacetone:oxygen oxidoreductase(deaminating)(flavin-containing)
   H2O_mt [cytosol] + Oxygen_mt [cytosol] + Aminoacetone_mt [mitochondria] → NH3_mt [cytosol] + H2O2_mt [mitochondria] + Methylglyoxal_mt [mitochondria]

33. Trimethylaminoacetate:L-homosysteine S-methyltransferase
   L-Homocysteine + Betaine → L-Methionine + N,N-Dimethylglycine  (cytosol)